CERS5 (Homo sapiens): relations recorded in Comparative Toxicogenomics Database
Gene-to-gene relations here were derived automatically, often by joining two papers through a shared chemical. They need not mean that one gene acts on the other.

CERS5 has its expression controlled by PPARA [PMID 19710929].
CERS5 is affected by 2,2',4,4',5,5'-hexachlorobiphenyl [PMID 34627992]; Aflatoxin B2 alpha [PMID 30157460]; Delta(9)-tetrahydrocannabinol [PMID 27635674]; FR900359 [PMID 37730182]; Resveratrol [PMID 23557933]; aflatoxin B1 [PMID 21632981, 22100608]; atrazine [PMID 22378314]; benzo[a]pyrene [PMID 20106945, 21632981, 27901495]; benzo[e]pyrene [PMID 30157460]; cadmium dichloride [PMID 25596134]; chloroacetaldehyde [PMID 25596134]; cidofovir anhydrous [PMID 25596134]; cisplatin [PMID 25596134, 27392435]; clodronic acid [PMID 25596134]; cyclosporin A [PMID 20106945, 25562108]; dioxygen [PMID 25596134]; ethyl methanesulfonate [PMID 23649840]; formaldehyde [PMID 23649840]; hydralazine [PMID 17183730]; ifosfamide [PMID 25596134]; methapyrilene [PMID 30157460]; methotrexate [PMID 24449571]; methyl methanesulfonate [PMID 23649840]; ozone [PMID 35430440]; paracetamol [PMID 29067470].
CERS5 is affected by pirinixic acid [PMID 19710929]; quercetin [PMID 21632981]; quercitrin [PMID 25193878]; temozolomide [PMID 31758290]; valproic acid [PMID 17183730].